# 3beta-hydroxycholanate 3-dehydrogenase (NAD+)
EC 1.1.1.391
Class: Oxidoreductases > Acting on the CH-OH group of donors > With NAD+ or NADP+ as acceptor
Systematic name: isolithocholate:NAD+ 3-oxidoreductase
Also called: 3beta-hydroxysteroid dehydrogenase

Reaction:
  isolithocholate + NAD+ = 3-oxo-5beta-cholan-24-oate + NADH + H+

Reactions in KEGG:
  Isolithocholate + NAD+ <=> 3-Oxo-5beta-cholanate + NADH + H+ (R11144)

Substrates:
  isolithocholate; NAD+

Products:
  3-oxo-5beta-cholan-24-oate; NADH; H+

Pathways:
  Secondary bile acid biosynthesis (map00121)

Comment:
  This bacterial enzyme is involved, along with EC 1.1.1.52, 3alpha-hydroxycholanate dehydrogenase (NAD+), or EC 1.1.1.392, 3alpha-hydroxycholanate dehydrogenase (NADP+), in the modification of secondary bile acids to form 3beta-bile acids (also known as iso-bile acids). The enzyme catalyses the reaction in the reduction direction in vivo. Also acts on related 3-oxo bile acids. cf. EC 1.1.1.393, 3beta-hydroxycholanate 3-dehydrogenase (NADP+).

Orthologs:
  3beta-hydroxycholanate 3-dehydrogenase (NAD+) (K22606)

History:
  EC 1.1.1.391 created 2016

References:
  Edenharder R et al. Characterization of NAD-dependent 3 alpha- and 3 beta-hydroxysteroid dehydrogenase and of NADP-dependent 7 beta-hydroxysteroid dehydrogenase from Peptostreptococcus productus. Biochim Biophys Acta 1004:230-8 (1989) PMID:2752021
  Edenharder R and Pfutzner M. Partial purification and characterization of an NAD-dependent 3 beta-hydroxysteroid dehydrogenase from Clostridium innocuum. Appl Environ Microbiol 55:1656-9 (1989) PMID:2764572
  Devlin AS and Fischbach MA. A biosynthetic pathway for a prominent class of microbiota-derived bile acids. Nat Chem Biol 11:685-90 (2015) PMID:26192599
